Pathway figure: Peroxisome proliferator-activated receptor G improves pemetrexed therapeutic efficacy in non-squamous non-small cell lung cancer
Paper: Peroxisome proliferator-activated receptor γ improves pemetrexed therapeutic efficacy in non-squamous non-small cell lung cancer. Tianxing Hang, et al. Am J Transl Res. 2021;13(4):2296-2307. PMC8129360, F6
Candidate Homo sapiens genes, from OCR of the figure and alias matching: HPRT1, NFKBIA, RELA, SYT1, GORASP1, WNK1, IL6, MYC, CXCL8

Caption: Schematic diagram of PPARγ-mediated anti-tumor effect of PMX in NSCLC. The downregulation of HGPRT by PPARγ impairs nucleotide synthesis in a salvage pathway, thereby sensitizing NSCLC cells to PMX inhibition of nucleotide de novo synthesis. In addition, as a candidate partial agonist of PPARγ, PMX actives PPARγ, which binds to NF-κB and transcriptionally suppresses the NF-κB targeted gene, c-Myc.
